Benzylmalonyl-CoA
KEGG compound C22487

Properties
Formula: C31H44N7O19P3S
Exact mass: 943.1626
Mol weight: 943.7028

Reactions
Benzylmalonyl-CoA + Oxygen <=> (E)-Cinnamoyl-CoA + CO2 + Hydrogen peroxide (R12966, EC 1.3.3.17)
